# 5-epiaristolochene synthase
EC 4.2.3.61
Class: Lyases > Carbon-oxygen lyases > Acting on phosphates
Systematic name: (2E,6E)-farnesyl-diphosphate diphosphate-lyase [(+)-5-epiaristolochene-forming]
Also called: 5-epi-aristolochene synthase; tobacco epiaristolochene synthase; farnesyl pyrophosphate cyclase (ambiguous); EAS; TEAS

[Reaction]
  (2E,6E)-farnesyl diphosphate = (+)-5-epiaristolochene + diphosphate

[Reactions in KEGG]
  trans,trans-Farnesyl diphosphate <=> 5-Epiaristolochene + Diphosphate (R09574)

[Substrates]
  (2E,6E)-farnesyl diphosphate

[Products]
  (+)-5-epiaristolochene; diphosphate

[Pathways]
  Sesquiterpenoid and triterpenoid biosynthesis (map00909)

[Comment]
  Initial cyclization gives (+)-germacrene A in an enzyme bound form which is not released to the medium.

[Orthologs]
  5-epiaristolochene/(+)-2-epi-prezizaene/(-)-alpha-cedrene synthase (EAS, K15804)

[History]
  EC 4.2.3.61 created 2011

[References]
  Back K et al. Expression of a plant sesquiterpene cyclase gene in Escherichia coli. Arch Biochem Biophys 315:527-32 (1994) PMID:7986100
  Starks CM et al. Structural basis for cyclic terpene biosynthesis by tobacco 5-epi-aristolochene synthase. Science 277:1815-20 (1997) PMID:9295271
  Back K et al. Cloning and bacterial expression of sesquiterpene cyclase, a key branch point enzyme for the synthesis of sesquiterpenoid phytoalexin capsidiol in UV-challenged leaves of Capsicum annuum. Plant Cell Physiol 39:899-904 (1998) PMID:9816674
  Rising KA et al. Demonstration of germacrene A as an intermediate in 5-epi-aristolochene synthase catalysis. J Am Chem Soc 122:1861-1866 (2000)
  Bohlmann J et al. Gene expression of 5-epi-aristolochene synthase and formation of capsidiol in roots of Nicotiana attenuata and N. sylvestris. Phytochemistry 60:109-16 (2002) PMID:12009313
  O'Maille PE et al. Biosynthetic potential of sesquiterpene synthases: alternative products of tobacco 5-epi-aristolochene synthase. Arch Biochem Biophys 448:73-82 (2006) PMID:16375847
